Type: synthetic organic

Targets:
1. D1 receptor [DRD1] (agonist, full agonist; pKi 7.6; human; PMID 1826762)
2. D5 receptor [DRD5] (agonist, full agonist; pKi 7.8; human; PMID 1826762)

Ligand: (+)-SKF-82526